A compound

Properties:
* Formula: C16H18N5O11P
* Exact mass: 487.0740
* Mol weight: 487.31

Reactions:
* 7-Cyano-7-deazainosine-5'-monophosphate + GTP + L-Aspartate <=> this compound + GDP + Orthophosphate (R13811, EC 6.3.4.-)
* this compound <=> 7-Cyano-7-deazaadenosine-5'-monophosphate + Fumarate (R13812, EC 4.3.2.-)

Pathways:
* Biosynthesis of various antibiotics (map00998)

Name of this compound: N6-(1,2-Dicarboxyethyl)-7-cyano-7-deazaadenosine-5'-monophosphate
KEGG compound C23251

Cross-references:
* PubChem: 533483039
